Protoporphyrin-IX biosynthesis in Bacillus cereus (strain B4264)

Class: Porphyrin-containing compound metabolism

Sub-pathway: 5-aminolevulinate from L-glutamyl-tRNA(Glu)
Step 1 of 2: Glutamyl-tRNA reductase, gene hemA (BCB4264_A4584), UniProt B7HE98, EC 1.2.1.70
  (S)-4-amino-5-oxopentanoate + tRNA(Glu) + NADP(+) = L-glutamyl-tRNA(Glu) + NADPH + H(+) [RHEA:12344]
  Evidence for the pathway: by sequence model
Step 2 of 2: Glutamate-1-semialdehyde 2,1-aminomutase 1, gene hemL1 (BCB4264_A0536), UniProt B7H9S6, EC 5.4.3.8
  (S)-4-amino-5-oxopentanoate = 5-aminolevulinate [RHEA:14265]
  Cofactors: pyridoxal 5'-phosphate
  Location: Cytoplasm
  Evidence for the pathway: by sequence model
Step 2 of 2: Glutamate-1-semialdehyde 2,1-aminomutase 2, gene hemL2 (BCB4264_A4579), UniProt B7HE93, EC 5.4.3.8
  (S)-4-amino-5-oxopentanoate = 5-aminolevulinate [RHEA:14265]
  Cofactors: pyridoxal 5'-phosphate
  Location: Cytoplasm
  Evidence for the pathway: by sequence model

Sub-pathway: coproporphyrinogen-III from 5-aminolevulinate
Step 2 of 4: Porphobilinogen deaminase, gene hemC (BCB4264_A4582), UniProt B7HE96, EC 2.5.1.61
  4 porphobilinogen + H2O = hydroxymethylbilane + 4 NH4(+) [RHEA:13185]
  Cofactors: dipyrromethane
  Evidence for the pathway: by sequence model
Step 4 of 4: Uroporphyrinogen decarboxylase, gene hemE (BCB4264_A1103), UniProt B7HGF9, EC 4.1.1.37
  uroporphyrinogen III + 4 H(+) = coproporphyrinogen III + 4 CO2 [RHEA:19865]
  Location: Cytoplasm
  Function: Catalyzes the decarboxylation of four acetate groups of uroporphyrinogen-III to yield coproporphyrinogen-III.
  Evidence for the pathway: by sequence model
